Chromosome
Organism: Homo sapiens
Source: UniProt location, location

Members (601):
- ACD, ACTR8, ADNP, ADPRS, AFF4, AHCTF1, AHDC1, ANAPC16, ANKRD31, APLF, ARGLU1, ARMC5, ASF1A, ASH1L, ATF7, ATR, ATRX, AUNIP, AURKB, AURKC, BAHD1, BANF1, BAP1, BCL11A, BIRC5, BOD1, BOD1L1, BOD1L2, BRCA1, BRD1, BRD2, BRD3, BRD4, BRD7, BRME1, BRPF1, BUB1, BUB1B, BUB3, C9orf78, CARM1, CBX2, CBX5, CBX6, CCDC137, CCDC86, CCNB1IP1, CDC20, CDC45, CDCA5
- CDCA8, CDK2AP1, CDT1, CDYL, CENPA, CENPB, CENPC, CENPE, CENPF, CENPH, CENPI, CENPK, CENPL, CENPM, CENPN, CENPO, CENPP, CENPQ, CENPS, CENPT, CENPU, CENPV, CENPW, CENPX, CFDP1, CGAS, CHAMP1, CHD1L, CHD5, CHEK1, CIP2A, CKAP5, CLASP1, CLASP2, CNTD1, COQ7, CSNK1A1, CTBP1-DT, CTC1, CTCF, CYREN, DAPK3, DAXX, DCLRE1B, DCTN3, DCTN5, DCTN6, DDB2, DDI2, DDX18
- DDX23, DDX27, DHX36, DMC1, DNMT3A, DSN1, DTL, DYNC1I1, DYNC1LI1, DYNLL1, DYNLT3, DYRK1B, EED, EHMT1, EHMT2, EID3, ELOF1, EP300, EPOP, ERCC4, ERCC5, ERCC6, ERCC6L, ERCC6L2, ERCC8, ESCO1, ESCO2, ESRRB, EXD2, FAAP20, FAM111A, FAM47E, FAM9B, FBH1, FBXO11, FBXO28, FBXW7, FH, FIRRM, FLYWCH1, FMR1, FSAF1, GATAD2A, GATAD2B, GCNA, GINS1, GINS2, GINS3, GINS4, GLYR1
- GPATCH11, GRWD1, GTF2B, GTPBP10, H1-0, H1-1, H1-10, H1-2, H1-3, H1-4, H1-5, H1-6, H1-7, H1-8, H1-9P, H2AB1, H2AB3, H2AC1, H2AC12, H2AC14, H2AC15, H2AC18, H2AC20, H2AC21, H2AC25, H2AC4, H2AC6, H2AC7, H2AJ, H2AL3, H2AX, H2AZ1, H2AZ2, H2BC1, H2BC11, H2BC12, H2BC12L, H2BC13, H2BC14, H2BC15, H2BC17, H2BC18, H2BC19P, H2BC20P, H2BC21, H2BC26, H2BC3, H2BC5, H2BC7, H2BC9
- H2BK1, H2BN1, H2BW1, H2BW2, H3-3A, H3-4, H3-5, H3-7, H3C11, H3C15, H3Y1, H3Y2, H4C4, H4C7, HASPIN, HDAC3, HDAC8, HELB, HELQ, HJURP, HMBOX1, HMCES, HMG20B, HMGA1, HMGB1, HMGB1P1, HMGB2, HMGB3, HMGB4, HNRNPU, HORMAD1, HORMAD2, HP1BP3, HPF1, HROB, HSF1, HSF2BP, HSF5, HTATSF1, IHO1, IK, IL33, INCENP, ING5, INO80, INTS15, INTS6, INTS7, INTS8, IRAG2
- ITGB3BP, JADE1, KANSL1, KASH5, KAT2A, KAT5, KAT7, KAT8, KDM1A, KDM1B, KDM2A, KDM2B, KDM8, KHDC3L, KIF2B, KIF2C, KIF4A, KMT2E, KMT5A, KMT5B, KMT5C, KNL1, KNSTRN, KNTC1, LLPH, LOXL2, LRIF1, LRWD1, LUZP1, MACROH2A1, MACROH2A2, MAD1L1, MAD2L1, MAD2L2, MAJIN, MARCHF6-DT, MAU2, MBD1, MBD2, MBD3, MBD5, MBD6, MBTD1, MCM2, MCM3, MCM3AP, MCM4, MCM5, MCM6, MCM7
- MCM8, MCM9, MCRS1, MDC1, MEAF6, MEI4, MEIKIN, MEIOB, MIS12, MIS18A, MIS18BP1, MKI67, MLH1, MLLT3, MMS22L, MORC2, MORC3, MPHOSPH10, MPHOSPH8, MRE11, MSH2, MSH4, MSH6, MSL2, MYC, MYT1L, NBN, NCAPD2, NCAPG, NCAPH, NCAPH2, NCOA4, NDC80, NDE1, NDEL1, NEIL1, NEIL3, NEK2, NELFE, NFAT5, NGDN, NHEJ1, NIFK, NIPBL, NOL6, NONO, NR3C1, NR5A2, NSD1, NSD2
- NSD3, NSFL1C, NSL1, NSMCE1, NSMCE2, NSMCE3, NSMCE4A, NUCKS1, NUDCD2, NUF2, NUMA1, NUP107, NUP133, NUP37, NUP43, NUP85, NUSAP1, OARD1, OBI1, OIP5, ORC3, ORC5, PAK1, PARP1, PARP2, PARP3, PAXIP1, PAXX, PELI1, PES1, PHF14, PHF2, PHF6, PINX1, PKHD1, PLK1, PMF1, PNKP, POGZ, POLL, POLQ, POLR1A, POLR1B, POLR1G, POLR2A, POT1, PPHLN1, PPP1CC, PPP1R10, PPP2CA
- PPP2CB, PPP2R1A, PPP2R5A, PPP2R5C, PRAME, PRC1, PRDM7, PRDM9, PRIMPOL, PRM1, PRM2, PRM3, PRMT5, PRP4K, PRR14, PRR19, PUM3, PWP1, QSER1, RAD17, RAD21, RAD21L1, RAD50, RAD51, RAD51AP1, RAD51D, RADX, RANGAP1, RASSF2, RBBP4, RBBP6, RBBP8, RBM19, RCC1, RCC2, RCCD1, REC114, REC8, REDIC1, RHNO1, RIF1, RNF138, RNF169, RNF2, RNF212, RNF212B, RNF8, RRP1B, RSPH1, RTF2
- SAMD1, SAMHD1, SEH1L, SEPTIN2, SEPTIN6, SEPTIN7, SETD1A, SETD1B, SETD2, SETD5, SETD7, SETDB1, SETDB2, SETMAR, SETX, SGO1, SGO2, SHLD1, SHLD2, SHLD3, SHOC1, SIRT2, SIRT6, SIRT7, SIX6OS1, SKA1, SKA2, SKA3, SLFN11, SMARCA1, SMARCA5, SMARCAD1, SMC1A, SMC1B, SMC2, SMC3, SMC4, SMC5, SMC6, SMCHD1, SMG6, SPAG5, SPATA22, SPC24, SPC25, SPDL1, SPINDOC, SPO16, SPOCD1, SPOUT1
- SPRTN, SRPK2, SS18L1, SSRP1, STAG1, STAG2, STAG3, STK38, STN1, SUPT16H, SUV39H1, SUV39H2, SYCE1, SYCE2, SYCE3, SYCP1, SYCP2, SYCP2L, SYCP3, TADA2A, TASOR, TELO2, TEN1, TEP1, TERB1, TERB2, TERF1, TERF2, TERF2IP, TERT, TET1, TET2, TET3, TEX11, TEX12, TEX14, TEX264, TGM2, THAP7, TIMELESS, TINF2, TMPO, TNKS, TNKS1BP1, TNKS2, TNP1, TNP2, TONSL, TOP6BL, TOPBP1
- TOX4, TP53BP1, TPR, TRAIP, TRIM37, TRIOBP, UBAP2, UBAP2L, UBQLN4, UBR2, UFL1, UHRF2, USP11, USP37, USP51, USP7, UTP4, UVRAG, UVSSA, WAPL, WDR4, WDR82, WRAP53, WRN, XPC, XRCC1, XRCC4, XRCC5, XRCC6, ZBTB38, ZBTB4, ZBTB48, ZC3H4, ZCWPW1, ZEB2, ZFR, ZMYND11, ZMYND8, ZNF207, ZNF276, ZNF330, ZNF410, ZNF618, ZNF768, ZNF827, ZNF830, ZRANB3, ZSCAN4, ZW10, ZWILCH
- ZWINT